MNXR107204: methanethiol:oxygen oxidoreductase

Reaction: formaldehyde + hydrogen sulfide + H(+) + H2O2 = methanethiol + O2 + H2O
Mass and charge balanced.
Compounds:
- formaldehyde (MNXM1364673; chebi:16842), CH2O, charge 0, SMILES [H]C([H])=O
- hydrogen sulfide (MNXM1366460; chebi:29919), HS, charge -1, SMILES [H][S-]
- H(+) (MNXM1; mnx:PROTON), H, charge 1, SMILES [H+]
- H2O2 (MNXM732620; chebi:16240), H2O2, charge 0, SMILES [H]OO[H]
- methanethiol (MNXM652; chebi:16007), CH4S, charge 0, SMILES [H]SC([H])([H])[H]
- O2 (MNXM735438; chebi:15379), O2, charge 0, SMILES O=O
- H2O (WATER; mnx:WATER), H2O, charge 0, SMILES [H]O[H]
EC numbers: 1.8.3.4 (methanethiol oxidase)

The same reaction in each source database:
- KEGG R01851 (methanethiol:oxygen oxidoreductase): Methanethiol + Oxygen + H2O <=> Hydrogen sulfide + Formaldehyde + Hydrogen peroxide
- MetaCyc METHANETHIOL-OXIDASE-RXN: methanethiol + dioxygen + H2O => formaldehyde + hydrogen sulfide + hydrogen peroxide
- Rhea 11812: methanethiol + O2 + H2O = hydrogen sulfide + formaldehyde + H2O2 + H(+)
- ModelSEED rxn01350 (Methanethiol:oxygen oxidoreductase; (MM)-oxidase; MT-oxidase; R01851; methanethiol oxidase; methanethiol:oxygen oxidoreductase; methyl mercaptan oxidase; methylmercaptan oxidase): H2O + O2 + MTTL = H2O2 + Formaldehyde + H+ + H2S
